Nicotinate and nicotinamide metabolism in Cereibacter sphaeroides
Subsystem of Imam2011_RhodobacterSphaeroides_MetabolicNetwork (BioModels MODEL1106220000), a genome-scale metabolic model of Cereibacter sphaeroides. It holds 16 reactions and 14 genes.

1. NUDIX hydrolase (RXN0490)
   NAD + H2O → AMP + NicotinamideD-ribonucleotide + 2 H  (cytosol)
   Genes: RSP_0708

2. 5-nucleotidase (RXN0480)
   NicotinamideD-ribonucleotide + H2O → N-Ribosylnicotinamide + Orthophosphate  (cytosol)
   Genes: RSP_0955 or RSP_2545

3. purine nucleoside phosphorylase (RXN0483)
   N-Ribosylnicotinamide + Orthophosphate → Nicotinamide + alpha-D-Ribose1-phosphate + H  (cytosol)
   Genes: RSP_2207

4. nucleoside hydrolase (RXN0484)
   N-Ribosylnicotinamide + H2O ⇌ Nicotinamide + D-Ribose + H  (cytosol)
   Genes: RSP_2914

5. pyrazinamidase/nicotinamidase (RXN0485)
   Nicotinamide + H2O → Nicotinate + NH3  (cytosol)
   Genes: RSP_1368

6. nicotinate phosphoribosyltransferase (RXN0486)
   NicotinateD-ribonucleotide + Diphosphate ⇌ Nicotinate + 5-Phospho-alpha-D-ribose1-diphosphate + H  (cytosol)
   Genes: RSP_1367

7. quinolinate phosphoribosyl transferase (RXN1314)
   NicotinateD-ribonucleotide + Diphosphate + CO2 ⇌ Pyridine-2,3-dicarboxylate + 5-Phospho-alpha-D-ribose1-diphosphate + 2 H  (cytosol)
   Genes: RSP_3873

8. nicotinic acid mononucleotide adenylyltransferase (RXN0488)
   ATP + NicotinamideD-ribonucleotide + H ⇌ Diphosphate + NAD  (cytosol)
   Genes: RSP_0586

9. NAD(P) transhydrogenase subunit alpha (RXN0492)
   NADPH [cytosol] + NAD [cytosol] + 2 H [periplasm] → NADP [cytosol] + NADH [cytosol] + 2 H [cytosol]
   Genes: RSP_0240 and RSP_0239

10. inorganic polyphosphate/ATP-NAD kinase (RXN0493)
   ATP + NAD ⇌ ADP + NADP + H  (cytosol)
   Genes: RSP_0825

11. L-aspartate oxidase (RXN1315)
   L-Aspartate + Oxygen → Iminoaspartate + H2O2 + H  (cytosol)
   Genes: RSP_3147

12. 5-nucleotidase (RXN0481)
   NicotinateD-ribonucleotide + H2O → NicotinateD-ribonucleoside + Orthophosphate  (cytosol)
   Genes: RSP_0955 or RSP_2545

13. purine nucleoside phosphorylase (RXN0482)
   NicotinateD-ribonucleoside + Orthophosphate → Nicotinate + alpha-D-Ribose1-phosphate + H  (cytosol)
   Genes: RSP_2207

14. nicotinic acid mononucleotide adenylyltransferase (RXN0487)
   ATP + NicotinateD-ribonucleotide + H ⇌ Diphosphate + Deamino-NAD  (cytosol)
   Genes: RSP_0586

15. NAD synthetase (RXN0489)
   ATP + Deamino-NAD + NH3 → AMP + Diphosphate + NAD + H  (cytosol)
   Genes: RSP_2333

16. RXN0491
   Deamino-NAD + H2O → AMP + NicotinateD-ribonucleotide + 2 H  (cytosol)
   Genes: RSP_0708